Glycerophosphoethanolamine

SwissLipids class SLM:000001189.
Abbreviation: GPE
Parent class: Glycerophospholipids
Formula: C5H12NO6PR2
SMILES: [NH3+]CCOP([O-])(=O)OCC(CO[*])O[*]
ChEBI: CHEBI:36314
Subclasses: Monoacylglycero-3-phosphoethanolamine; Monoalkylglycero-3-phosphoethanolamine; 1,2-diacylglycero-3-phosphoethanolamine; Monoalkylmonoacylglycero-3-phosphoethanolamine; sn-glycero-3-phospho-N-acylethanolamine; 1-O-(1Z-alkenyl)-sn-glycero-3-phospho-N-acylethanolamine; 1-O-alkyl-sn-glycero-3-phospho-N-acylethanolamine; 1-O-(1Z-alkenyl)-2-acyl-sn-glycero-3-phospho-N-acylethanolamine; 1-O-alkyl-2-acyl-sn-glycero-3-phospho-N-acylethanolamine
Lipid structures in the class: 4